Ortholog: protein PERCC1
KEGG ortholog K28457
Symbol: PERCC1

Genes in model organisms
- Homo sapiens (human): PERCC1
